Synechococcus elongatus PCC 7942: enzymatic reactions outside pathways, EC 6.3

Source: SynelCyc

Reactions:
- cobyrinate + 2 L-glutamine + 2 ATP + 2 H2O => cob(II)yrinate a,c-diamide + 2 L-glutamate + 2 ADP + 2 phosphate + 2 H+ (EC 6.3.5.11; RXN-8769)
   enzyme: cobyrinate a,c-diamide synthase, encoded by cobB (SYNPCC7942_1855); evidence: computational, PMID 15189570
- O-ureidohomoserine + L-aspartate + ATP => H+ + canavaninosuccinate + AMP + diphosphate (EC 6.3.4.5; RXN-10)
   enzyme: argininosuccinate synthase, encoded by argG (SYNPCC7942_0009); located in cytosol
- (R)-4'-phosphopantothenate + L-cysteine + ATP => H+ + R-4'-phosphopantothenoyl-L-cysteine + diphosphate + AMP (EC 6.3.2; RXN66-555)
   enzyme: phosphopantothenoylcysteine decarboxylase/phosphopantothenate--cysteine ligase, encoded by coaBC (SYNPCC7942_0292)
